hypothetical protein (PA3456)

Organism: Pseudomonas aeruginosa PAO1
Location: Cytoplasmic
General function: oxidation-reduction process, tRNA processing
Specific function: oxidoreductase activity, acting on the CH-NH group of donors, oxidoreductase activity, methyltransferase activity, tRNA (5-methylaminomethyl-2-thiouridylate)-methyltransferase activity